MNXR168814: reaction in the MetaNetX namespace

Reaction: a plastoquinol (MNXM1088973) + 15,9'-di-cis-phytofluene (MNXM2594) = a plastoquinone (MNXM1088974) + 15-cis-phytoene (MNXM1370262)
Not balanced or not checked.
Compounds:
- a plastoquinol (MNXM1088973; rheaP:9561)
- 15,9'-di-cis-phytofluene (MNXM2594; chebi:61990), C40H62, charge 0, SMILES CC(C)=CCC/C(C)=C/CC/C(C)=C\C=C\C(C)=C\C=C/C=C(\C)CC/C=C(\C)CC/C=C(\C)CCC=C(C)C
- a plastoquinone (MNXM1088974; rheaP:9562)
- 15-cis-phytoene (MNXM1370262; chebi:27787), C40H64, charge 0, SMILES CC(C)=CCC/C(C)=C/CC/C(C)=C/CC/C(C)=C/C=C\C=C(/C)CC/C=C(\C)CC/C=C(\C)CCC=C(C)C

The same reaction in each source database:
- Rhea 46152: a plastoquinone + 15-cis-phytoene = 15,9'-di-cis-phytofluene + a plastoquinol
